mir92a-1 (ZFIN:ZDB-MIRNAG-090929-101)
GO-CAM causal activity model. Organism: Danio rerio.

Annotated activities:
- mir92a-1 acts causally upstream of or within left/right pattern formation [genetic interaction: PMID 21447552]
- mir92a-1 acts causally upstream of or within miRNA-mediated post-transcriptional gene silencing [genetic interaction: PMID 21447552]